MNXR134809: Butyro-betaine ABC transport

Reaction: Butyro-betaine [side 1] + H(+) [side 1] + ADP [side 1] + phosphate [side 1] = Butyro-betaine [side 2] + ATP [side 1] + H2O [side 1]
Mass and charge balanced. Transport between compartments.
Compounds:
- Butyro-betaine (MNXM16413; chebi:3246), C8H18NO, charge 1, SMILES CCCC(=O)C[N+](C)(C)C
- H(+) (MNXM1; mnx:PROTON), H, charge 1, SMILES [H+]
- ADP (MNXM40333; chebi:456216), C10H12N5O10P2, charge -3, SMILES NC1=NC=NC2=C1N=CN2[C@@H]1O[C@H](COP(=O)([O-])OP(=O)([O-])[O-])[C@@H](O)[C@H]1O
- phosphate (MNXM9; chebi:43474), HO4P, charge -2, SMILES [H]OP(=O)([O-])[O-]
- ATP (MNXM3; chebi:30616), C10H12N5O13P3, charge -4, SMILES NC1=NC=NC2=C1N=CN2[C@@H]1O[C@H](COP(=O)([O-])OP(=O)([O-])OP(=O)([O-])[O-])[C@@H](O)[C@H]1O
- H2O (WATER; mnx:WATER), H2O, charge 0, SMILES [H]O[H]

The same reaction in each source database:
- ModelSEED rxn05193 (Butyro-betaine ABC transport): H2O [inside] + ATP [inside] + Butyro-betaine [outside] = ADP [inside] + Phosphate [inside] + H+ [inside] + Butyro-betaine [inside]
